# Polyglutamine-binding protein 1 (gene PQBP1, UniProt Q2HJC9, BMDBP02096)

Organism: Bos taurus
Type: enzyme
General function: Inorganic ion transport and metabolism
Specific function: Intrinsically disordered protein that acts as a scaffold, and which is involved in different processes, such as pre-mRNA splicing, transcription regulation, innate immunity and neuron development. Interacts with splicing-related factors via the intrinsically disordered region and regulates alternative splicing of target pre-mRNA species. May suppress the ability of POU3F2 to transactivate the DRD1 gene in a POU3F2 dependent manner. Can activate transcription directly or via association with the transcription machinery. May be involved in ATXN1 mutant-induced cell death. The interaction with ATXN1 mutant reduces levels of phosphorylated RNA polymerase II large subunit. Involved in the assembly of cytoplasmic stress granule, possibly by participating to the transport of neuronal RNA granules. Also acts as an innate immune sensor of infection by retroviruses, by detecting the presence of reverse-transcribed DNA in the cytosol. Directly binds retroviral reverse-transcribed DNA in the cytosol and interacts with CGAS, leading to activate the cGAS-STING signaling pathway, triggering type-I interferon production.

## Associated metabolites
L-Glutamine